# xanthoxin transporter (3-hydroxy-3-methylglutaryl-CoA transporter, ?, UniProt Z0Z000)

Organism: Arabidopsis thaliana

## Function
3-hydroxy-3-methylglutaryl-CoA transporter is a predicted transporter localized to the mitochondria inner membrane that is theorized to import 3-hydroxy-3-methylglutaryl-CoA into the mitochondrial matrix from the cytosol.

## Transport
xanthoxin: Chloroplast => Cytosol; transporter in Chloroplast